chrysin biosynthesis

Organisms with evidence: Petroselinum crispum
Source: PlantCyc 17.0

Reaction steps:
1. (2S)-pinocembrin + dioxygen + 2-oxoglutarate => chrysin + succinate + H2O + CO2 (EC 1.14.20.5; RXN-8379)
   enzyme: flavone synthase [Glycyrrhiza echinata], encoded by PcFSI; activated by L-ascorbate; inhibited by Cu2+, 2,4-pyridinedicarboxylate (competitive), Zn2+; evidence: PMID 11524111

Genes (1): PcFSI

Identifier: PWY-5363
Pathway class: Flavonol Biosynthesis
Linked pathways: (2S)-pinocembrin -> pinobanksin biosynthesis
Expected taxonomic range: Apiaceae
References: PMID 16332809, 16133333

Summary:
Chrysin is an alternative product of reactions utilizing pinocembrin. Pinobanksin is also produced from pinocembrin. Intermediates prior to pinocembrin are equivalent for chrysin and pinobanksin, though they have been characterized in different organisms.
